Coregulation of Terpenoid Pathway Genes and Prediction of Isoprene Production in Bacillus subtilis Using Transcriptomics
Coregulation of Terpenoid Pathway Genes and Prediction of Isoprene Production in Bacillus subtilis Using Transcriptomics. Becky M. Hess, et al. PLoS One. 2013;8(6):e66104. PMC3686787, Figure 2

Metabolic pathway layout of terpenoid genes. The 1-deoxy-D-xylulose-5-phosphate (DXP) pathway enzymes (shaded) are: Dxs, 1-Deoxy-D-xylulose-5-phosphate synthase; Dxr, 1-deoxy-D-xylulose-5-phosphate reductoisomerase; IspD, 4-diphosphocytidyl-2-C-methyl-D-erythritol synthase; IspE, 4-diphosphocytidyl-2-C-methyl-D-erythritol kinase; IspF, 2C-methyl-D-erythritol 2,4-cyclodiphosphate synthase; IspG, 1-hydroxy-2-methyl-2-(E)-butenyl 4-diphosphate synthase; IspH, 1-hydroxy-2-methyl-butenyl 4-diphosphate reductase; Idi (encoded by fni), isopentenyl pyrophosphate isomerase; IspA, farnesyl diphosphate synthase; HepS, heptaprenyl diphosphate synthase component I; UppS, undecaprenyl pyrophosphate synthetase; IspS, putative isoprene synthase. The mevalonate (MVA) pathway enzymes (white) are: MmgA, degradative acetoacetyl-CoA thiolase; YhfS, hydroxymethylglutaryl CoA synthase; PksG, 3-hydroxy-3-methylglutaryl-ACP synthase. Metabolite abbreviations: G3P, glyceraldehyde-3-phosphate; IPP, isopentenyl diphosphate; DMAPP, dimethylallyl diphosphate.B, The genome position, length, and sense of each of the terpenoid genes in the B. subtilis genome are represented in the table and graphically.

Text mining of the figure suggests these Homo sapiens genes: ENG, UPP1, MBP
